Regulog: YybA - Lactobacillaceae
Species: Lactobacillaceae
Database: RegPrecise 3
Biological process: unknown
Regulator family: MarR
Regulator type: Transcription factor
Genomes: Lactobacillus johnsonii NCC 533 (2 genes); Lactobacillus acidophilus NCFM (2 genes)
Most common sites: TTATTGTCGCATTTGCAACAATAA, TTTTTGTTGCAAATGCAACAAAAA

Regulated gene orthologs, most conserved first:
- yybA (Predicted transcriptional regulator, MarR family): 2 of 2 genomes (LJ0661, LBA1663)
- LBA1664 (Protease synthase and sporulation negative regulatory protein PAI 1): 2 of 2 genomes (LJ0662, LBA1664)
